Statistical Techniques Complement UML When Developing Domain Models of Complex Dynamical Biosystems
Statistical Techniques Complement UML When Developing Domain Models of Complex Dynamical Biosystems. Richard A. Williams, et al. PLoS One. 2016;11(8):e0160834. PMC5003378, F12

Linked series of state machine diagrams for the IL-1 stimulated NF-κB signalling pathway. The individual components have their own state machines, which are explicitly linked using UML join notations and embedded within a single large state machine that represents the cell. Here the cell has two states relating to dormant or active. Developed using [, , , , –].
